Olfr1241 (MGI:MGI:3031075)
Organism: Mus musculus
Type: Gene Ontology causal activity model

Annotated activities:
- Or4a69 acts causally upstream of or within G protein-coupled receptor signaling pathway [PMID 14611657]
- Or4a69 acts causally upstream of or within sensory perception of smell [PMID 14611657]
- Or4a69 has olfactory receptor activity [PMID 14611657]
Other statements:
- Or4a69 (located in membrane) [PMID 14611657]